serinol + NADP(+) + H2O = dihydroxyacetone + NH4(+) + NADPH + H(+)
Rhea reaction RHEA:75919

Participants:
- serinol [serinol(1+)]: CHEBI:194490; formula C3H10NO2, charge 1; SMILES [NH3+]C(CO)CO
- NADP(+) [NADP(3−)]: CHEBI:58349; formula C21H25N7O17P3, charge -3; SMILES NC(=O)c1ccc[n+]([C@@H]2O[C@H](COP(=O)([O-])OP(=O)([O-])OC[C@H]3O[C@@H](n4cnc5c(N)ncnc54)[C@H](OP(=O)([O-])[O-])[C@@H]3O)[C@@H](O)[C@H]2O)c1
- H2O [water]: CHEBI:15377; formula H2O, charge 0; SMILES O
- dihydroxyacetone: CHEBI:16016; formula C3H6O3, charge 0; SMILES O=C(CO)CO
- NH4(+) [ammonium]: CHEBI:28938; formula H4N, charge 1; SMILES [NH4+]
- NADPH [NADPH(4−)]: CHEBI:57783; formula C21H26N7O17P3, charge -4; SMILES NC(=O)C1=CN([C@@H]2O[C@H](COP(=O)([O-])OP(=O)([O-])OC[C@H]3O[C@@H](n4cnc5c(N)ncnc54)[C@H](OP(=O)([O-])[O-])[C@@H]3O)[C@@H](O)[C@H]2O)C=CC1
- H(+) [hydron]: CHEBI:15378; formula H, charge 1; SMILES [H+]
Reaction SMILES (left to right): [NH3+]C(CO)CO.NC(=O)C1=CC=C[N+]([C@@H]2O[C@H](COP(=O)([O-])OP(=O)([O-])OC[C@H]3O[C@@H](N4C=NC5=C4N=CN=C5N)[C@H](OP(=O)([O-])[O-])[C@@H]3O)[C@@H](O)[C@H]2O)=C1.[H]O[H]>>O=C(CO)CO.[H][N+]([H])([H])[H].NC(=O)C1=CN([C@@H]2O[C@H](COP(=O)([O-])OP(=O)([O-])OC[C@H]3O[C@@H](N4C=NC5=C4N=CN=C5N)[C@H](OP(=O)([O-])[O-])[C@@H]3O)[C@@H](O)[C@H]2O)C=CC1.[H+]
Status: approved, chemically balanced.
Comment: Published in: Itoh, N., Yachi, C. and Kudome, T. Determining a novel NAD+-dependent amine dehydrogenase with a broad substrate range from Streptomyces virginiae IFO 12827: purification and characterization. Journal of Molecular Catalysis B: Enzymatic 10 (2000) 281–290. DOI:10.1016/S1381-1177(00)00111-9
Specific form of: a secondary alkyl amine + NADP(+) + H2O = a ketone + NH4(+) + NADPH + H(+) (RHEA:74179)

Enzymes curated in Swiss-Prot (1 proteins, 1 organisms):
- Streptomyces virginiae (Streptomyces cinnamonensis): ADK75_29445, Amine dehydrogenase (A0A0L8M630; experimental)
